Complex: EGFR-SLC5A1 complex
Species: Homo sapiens
Database: CORUM
Description: The kinase-independent EGFR prevents autophagic cell death by maintaining intracellular glucose level through interaction and stabilization of the sodium/glucose cotransporter 1 (SLC5A1).
Synonyms: EGFR-SGLT1 complex
Functions: regulation of D-glucose transmembrane transport; D-glucose transmembrane transporter activity
Cell line: prostate cancer PC-3MM2 cell line
Purification: coimmunoprecipitation
Reference: PMID 18455122

Subunits (2):
- EGFR (epidermal growth factor receptor): Epidermal growth factor receptor
- SLC5A1 (solute carrier family 5 member 1): Sodium/glucose cotransporter 1
